Reaction: 2 oxidized [2Fe-2S]-[ferredoxin] + benzyl alcohol + H2O = 2 reduced [2Fe-2S]-[ferredoxin] + O2 + toluene
Not balanced or not checked.
Compounds:
- oxidized [2Fe-2S]-[ferredoxin] (MNXM1089881; rheaG:10000)
- benzyl alcohol (MNXM562; chebi:17987), C7H8O, charge 0, SMILES OCC1=CC=CC=C1
- H2O (WATER; mnx:WATER), H2O, charge 0, SMILES [H]O[H]
- reduced [2Fe-2S]-[ferredoxin] (MNXM1089882; rheaG:10001)
- O2 (MNXM735438; chebi:15379), O2, charge 0, SMILES O=O
- toluene (MNXM889; chebi:17578), C7H8, charge 0, SMILES CC1=CC=CC=C1

The same reaction in each source database:
- Rhea: toluene + 2 reduced [2Fe-2S]-[ferredoxin] + O2 + 2 H(+) = benzyl alcohol + 2 oxidized [2Fe-2S]-[ferredoxin] + H2O

Names: toluene methyl-monooxygenase
EC numbers: 1.14.15.26 (toluene methyl-monooxygenase)
Source identifiers: Rhea 51592
MetaNetX MNXR169714
